Organism: Homo sapiens
Source: DisGeNet, disease

Members (38):
AGPAT3, APOD, APP, ATXN1, CRYAB, EPO, FTH1, GDNF, GPX3, GSR, GSTM1, GSTM2, GSTM4, GSTM5, GSTO1, HCRT, HMOX1, IDO1, IL6, INA, KYNU, MAPT, MGST1, NGF, NGFR, PANK2, PDE8B, PKD2, PSEN1, SELENOP, SEPTIN5, SERPINA1, SIRT1, SNCA, SOD2, SPTAN1, TTC19, VIM

Category: Degenerative Diseases, Central Nervous System